LEPRE1: innate immunity interactions
Curated in InnateDB. Organism: Homo sapiens.

ZNF397 interacts with LEPRE1 (physical association). anti tag coimmunoprecipitation, epithelial cell, embryonic kidney cell line, PMID 26186194